Organism: Shigella flexneri

Sub-pathway: 3-deoxy-D-manno-octulosonate from D-ribulose 5-phosphate
Step 1 of 3: Arabinose 5-phosphate isomerase KdsD, gene kdsD (SF3237), UniProt Q83JF4, EC 5.3.1.13
  D-arabinose 5-phosphate = D-ribulose 5-phosphate [RHEA:23104]
Step 2 of 3: 2-dehydro-3-deoxyphosphooctonate aldolase, gene kdsA (SF1218), UniProt P0A716, EC 2.5.1.55
  D-arabinose 5-phosphate + phosphoenolpyruvate + H2O = 3-deoxy-alpha-D-manno-2-octulosonate-8-phosphate + phosphate [RHEA:14053]
  Location: Cytoplasm
Step 3 of 3: 3-deoxy-D-manno-octulosonate 8-phosphate phosphatase KdsC, gene kdsC (SF3238), UniProt P67654, EC 3.1.3.45
  3-deoxy-alpha-D-manno-2-octulosonate-8-phosphate + H2O = 3-deoxy-alpha-D-manno-oct-2-ulosonate + phosphate [RHEA:11500]
  Cofactors: Mg(2+)
  Evidence for the pathway: by similarity

Pathway: 3-deoxy-D-manno-octulosonate biosynthesis (carbohydrate biosynthesis) in Shigella flexneri.
